harmol (cpd25909) in ModelSEED biochemistry

formula C12H11N2O, charge 1, mass 198.0; SMILES CC1=c2[nH]c3c(c2C=C[NH2+]1)C=CC(=O)C=3; InChIKey LBBJNGFCXDOYMQ-UHFFFAOYSA-O

MetaCyc CPD-9941

Formed in:
- Harmalol => 2 H+ + harmol (rxn25501)
- Harmalol + Acceptor <=> harmol + Donor-H2 (rxn41723)
Consumed in:
- harmol + Methylated-methyl-acceptors <=> H+ + Harmine + Demethylated-methyl-acceptors (rxn25502)